Pathway figure: Schematic diagram illustrating the Raf‐1/p70S6K signalling pathway in NSCLC
Paper: Non‐canonical Raf‐1/p70S6K signalling in non–small‐cell lung cancer. Zhixin Qiu, et al. J Cell Mol Med. 2019 Nov;23(11):7632-7640. PMC6815804, F6
Text mining of the figure suggests these Homo sapiens genes: RPS6KB1, RPS6KB2, RAF1

Caption: Schematic diagram illustrating the Raf‐1/p70S6K signalling pathway in NSCLC. Raf‐1 signals through p70S6K to sustain proliferation, inhibit apoptosis and promote cell cycle progression of NSCLC cells, leading to NSCLC tumour growth
